Central metabolic pathways of Geobacillus LC300 based on the genome annotation
Complete genome sequence, metabolic model construction and phenotypic characterization of Geobacillus LC300, an extremely thermophilic, fast growing, xylose-utilizing bacterium. Lauren T. Cordova, et al. Metab Eng. ;32:74-81. PMC5845450, F1

Central metabolic pathways of Geobacillus LC300 based on the genome annotation. EC numbers of identified enzymes are shown. No gene encoding for 6-phosphogluconolactonase (EC 3.1.1.31) was identified. However, this reaction is also known to proceed spontaneously, so the oxidative pentose phosphate pathway was considered complete.

Automatic matches of the figure's words to Homo sapiens gene names (unchecked): TAC3, CIT, MAL
